Regulator: CST complex
Type: complex
Organism: Homo sapiens
Identifier: SIGNOR-C627
Members: CTC1, TEN1, STN1

Targets:
CST complex (complex) up-regulates DNA_repair (phenotype) (indirect). PMID 37590191